Zur regulon
Gloeobacter violaceus PCC 7421, RegPrecise 3

Biological process: Zinc homeostasis
Effector: Zinc ion, (Zn2+)
Regulator family: FUR
Regulator locus tag: glr0783
Regulog: Zur - Cyanobacteria
Regulator type: Transcription factor
Regulation mode: repressor
Size: 5 genes in 3 operons
Method: comparative genomics reconstruction; positions are relative to the first gene's start codon

Regulated operons:
Operon cce_1484
  Site: TCTAGAATGAGAATCATTCTTGA at -6 (score 5.3)
  cce_1484 (glr1694): Predicted Mn/Zn chelate ABC transporter, substrate-binding protein
Operon cce_1486
  Site: TCAAGAATGATTCTCATTCTAGA at -56 (score 5.3)
  cce_1486 (gll1693): Predicted Mn/Zn chelate ABC transporter, permease protein
Operon glr0533-yciC2-COG2319
  Site: TTGAGAACGACTATCATTGTTAT at -40 (score 5.6)
  glr0533: Predicted metal transporter
  yciC2 (glr0534): Putative zinc chaperone, COG0523 family
  COG2319 (glr0535): WD-40 repeat-containing protein, COG2319 family
